Defective SLC27A4 causes ichthyosis prematurity syndrome (IPS)

Organism: Homo sapiens
Source: Reactome R-HSA-5619108

The SLC27 gene family code for fatty acid transport proteins (FATPs). Long chain fatty acids (LCFAs) are critical for many physiological and cellular processes as a primary energy source. Of the six FATPs characterised, three have been shown to mediate the influx of LCFAs into cells; FATP1, 4 and 6. SLC27A4 (FATP4) is the major intestinal LCFA transporter but is also expressed at lower levels in brain, kidney, liver and heart. SLC27A4 is also expressed in skin, where it has been shown to play a major role in epidermal development, being highly expressed in neonatal keratinocytes. Defects in SLC27A4 can cause ichthyosis prematurity syndrome (IPS; MIM:604194), a keratinisation disorder which is characterised by thickened epidermis and respiratory complications. Patients suffer from a lifelong non-scaly ichthyosis (Anderson & Stahl 2013).
References, PMID: 23506886

Part of: SLC transporter disorders

Steps:

Reaction 1: Defective SLC27A4 does not transport LCFAs from extracellular region to cytosol
Failed reaction: it does not take place, and no products form. Normal inputs: Long chain fatty acids
Location: extracellular region
Defective catalyst: SLC27A4 mutants [plasma membrane], lacking its normal fatty acid transmembrane transporter activity
The SLC27 gene family code for fatty acid transport proteins (FATPs). Long chain fatty acids (LCFAs) are critical for many physiological and cellular processes as a primary energy source. Of the six FATPs characterised, three have been shown to mediate the influx of LCFAs into cells; FATP1, 4 and 6. SLC27A4 (FATP4) is the major intestinal LCFA transporter but is also expressed at lower levels in brain, kidney, liver and heart. SLC27A4 is also expressed in skin, where it has been shown to play a major role in epidermal development, being highly expressed in neonatal keratinocytes. Defects in SLC27A4 can cause ichthyosis prematurity syndrome (IPS; MIM:604194), a keratinisation disorder which is characterised by thickened epidermis and respiratory complications with patients suffering from a lifelong non-scaly ichthyosis. Patients with IPS show a severe skin phenotype, a defective permeability barrier function and perturbed VLCFA metabolism. Mutations that can cause IPS include C168*, S247P, Q300R, R583H and A92T (Klar et al. 2009).
Where:
  Long chain fatty acids = any of OLEA, DDCX, MYSA, PALM, AA, DECA, LGCA, LINA, stearic acid
  OLEA = oleate
  DDCX = dodecanoate
  MYSA = tetradecanoic acid
  PALM = hexadecanoate
  AA = icosanoic acid
  DECA = decanoate
  LGCA = tetracosanoic acid
  LINA = linoleic acid
  stearic acid = magnesium distearate
  SLC27A4 mutants = any of SLC27A4 A92T, SLC27A4 C168*, SLC27A4 Q300R, SLC27A4 R583H, SLC27A4 S247P
References, PMID: 19631310

Members (1): SLC27A4